Caption: Molecular model of a Paired and Untrained Type B cell given repeated light steps. (A) A cartoon illustration of a single Type B photoreceptor with expanded view of the rhabdomere and soma subcellular regions. Note the three classes of voltage-dependent ion channels (sodium, potassium, and calcium) located in the axon hillock region (indicated by the dotted line). (B) Expanded view of a Type B cell 1–2 h after paired training. During light steps (LSs) 1–2 (left), many (~30–50%) of the somatic somatic IA K+ channels are shut (indicated by an X in the channel pore) due to PKC-mediated phosphorylation of the channel itself or channel-associated proteins (P indicates a phosphate group). Paired conditioning also mobilizes inhibitor-1/PP1 complexes and PP2B to K+ channel signaling complexes, where both inactive phosphatases are localized via anchoring proteins such as yotiao/AKAP. Paired conditioning also activates AA, which facilitates the phosphorylation of K+ channel signaling complexes. The light-induced phototransduction cascade involving rhodopsin and a still unidentified G-protein coupled receptor (GPCR), results in the production of inositol trisphosphate (IP3). Liberated IP3 subsequently activates IP3 receptors (IP3Rs) and releases Ca2+ from the endoplasmic reticulum (ER) into the cytosol. Paired conditioning leads to larger than normal light-induced Ca2+ release from the ER, and each successive LS (i.e., LSs 16–30) (right) releases a large amount of Ca2+ that favors the activation of PP2B. Activated PP2B disinhibits PP1 (through the dephosphorylation of inhibitor-1, I-1), which is now able to dephosphorylate K+ channels (or associated proteins), increase the activity of IA channels, and reduce B cell spike frequency. The spike frequency reducing effects of PP2B and PP1 during the later LSs can be blocked by the inhibitors cyclosporin and calyculin, respectively (indicated by red dashed lines). Concurrent to the phosphatase-signaling pathway, repeated LSs also initiate 12-LOX activity, which metabolizes AA into 12(S)-HPETE. 12(S)-HPETE increases the activity of IA K+ channels, and possibly enhances the influx of Ca2+ via transient receptor potential-like (TRP-L) channels. Both of these processes further reduce B cell excitability during LSs 16–30. This reduced excitability might be further potentiated by greater activation of IK-Ca via large Ca2+ release from the ER. (C) Expanded view of an Untrained Type B cell during LSs 1–2 (left) and LSs 16–30 (right) injected with either catalytically active PP1 (caPP1) or PP2B (caPP2B). During the first two LSs, a certain fraction of somatic K+ channels are phosphorylated via constitutively active PKC or other kinase(s), but most channels are not phosphorylated, resulting in the basal level of B cell excitability (i.e., lower than in Paired cells). Injection of caPP1 into Untrained B cells leads to the dephosphorylation of a certain fraction of phosphorylated K+ channel signaling complexes (or associated proteins), enhancing K+ channel activity, which reduces B cell excitability below baseline levels during LSs 16–30. Similarly, injection of caPP2B disinhibits endogenous PP1, which eventually localizes to K+ channel signaling complexes (via yotiao) and increases the activity of IA K+ channels, and reduces B cell spike frequency. Dotted arrows indicate direction of action, while solid arrows show ionic movement across a membrane through various ion channels.
Paper: In vitro extinction learning in Hermissenda: involvement of conditioned inhibition molecules. Joel S. Cavallo, et al. Front Behav Neurosci. 2014;8:354. PMC4204529, F13
Pathway figure: Molecular model of a Paired and Untrained Type B cell given repeated light steps
